Organism: Jannaschia sp. (strain CCS1)

Sub-pathway: alpha-ribazole from 5,6-dimethylbenzimidazole
Step 1 of 2: Nicotinate-nucleotide--dimethylbenzimidazole phosphoribosyltransferase, gene cobT (Jann_3305), UniProt Q28M40, EC 2.4.2.21
  5,6-dimethylbenzimidazole + nicotinate beta-D-ribonucleotide = alpha-ribazole 5'-phosphate + nicotinate + H(+) [RHEA:11196]
  Function: Catalyzes the synthesis of alpha-ribazole-5'-phosphate from nicotinate mononucleotide (NAMN) and 5,6-dimethylbenzimidazole (DMB).
  Evidence for the pathway: by sequence model

Pathway: alpha-ribazole biosynthesis (nucleoside biosynthesis) in Jannaschia sp. (strain CCS1).
